PIK3R4: innate immunity interactions
Curated in InnateDB. Organism: Homo sapiens.

- ATG14 interacts with PIK3R4 (physical association). anti tag coimmunoprecipitation, epithelial cell, embryonic kidney cell line, PMID 18843052; affinity chromatography technology, PMID 20562859; affinity chromatography technology, PMID 19270696; affinity chromatography technology, PMID 23262492
- BECN1 interacts with PIK3R4 (physical association). anti tag coimmunoprecipitation, epithelial cell, embryonic kidney cell line, PMID 18843052; tandem affinity purification, epithelial cell, breast adenocarcinoma cell line, PMID 19270696; tandem affinity purification, epithelial cell, osteosarcoma cell line, PMID 19050071; affinity chromatography technology, PMID 20562859; anti tag coimmunoprecipitation, PMID 19050071; affinity chromatography technology, PMID 20711182; affinity chromatography technology, PMID 19270696; affinity chromatography technology, PMID 19050071
- Complex of 4 interactors (physical association). coimmunoprecipitation, epithelial cell, embryonic kidney cell line, PMID 19270696
- Complex of 5 interactors (physical association). coimmunoprecipitation, epithelial cell, embryonic kidney cell line, PMID 19270696
- Complex of 9 interactors (physical association). anti tag coimmunoprecipitation, monocyte, peripheral blood, PMID 22423967
- PIK3C3 interacts with PIK3R4 (physical association). anti tag coimmunoprecipitation, epithelial cell, embryonic kidney cell line, PMID 18957027; affinity chromatography technology, PMID 20562859; anti tag coimmunoprecipitation, epithelial cell, embryonic kidney cell line, PMID 21575909
- PIK3R4 interacts with Becn1 (physical association). anti tag coimmunoprecipitation, fibroblast, embryonic fibroblast cell line, PMID 18843052
- PIK3R4 interacts with Pik3c3 (physical association). anti tag coimmunoprecipitation, fibroblast, embryonic fibroblast cell line, PMID 18843052